Category: Necrosis
Organism: Homo sapiens
Source: UniProt keyword, keyword

Members (20):
- ALKBH7, CARD8, CASP4, DNASE1L3, DNM1L, GSDMA, GSDMB, GSDMC, GSDMD, GSDME, MLKL, NLRP1, PGAM5, PPIF, RIPK1, RIPK3, SPATA2, TP53, TRPM7, ZBP1